Regulon: MGA2 regulon (part 1 of 3)
Species: Saccharomyces cerevisiae S288c
Database: YEASTRACT+
Systematic name: YIR033W
Product: Mga2p
Targets: 4501 genes: 26 with DNA binding evidence, 4500 with expression evidence, 25 with both
Sign: positive means that the factor raises the gene's expression

Chip-on-chip (direct evidence; Auld 2006, PMID 16543154). Strain S288c. Genes bound (26):
YPC1, SLC1, IZH1, HAC1, VRG4, OLE1, ERG26, CAX4, ERG1, ATF2, FAA3, ELO1, FAS1, OAR1, LAC1, ERG3, ELO3, ERG5, FAA4, IZH4, ATF1, KES1, SUR1, URA7, GPI18,
GWT1

lacZ - wt vs TF mutant (indirect evidence; Chellappa 2001, PMID 11557770). Strain S288c. Condition: mid-logarithmic growth phase in synthetic medium containing 400 uM cobalt + 3% glycerol. Genes positively regulated (1):
OLE1

lacZ - wt vs TF mutant (indirect evidence; Lyons 2004, PMID 15060275). Condition: Cobalt stress. Cells were grown SC-medium with 400 microM Co2+. Genes positively regulated (1):
IZH2

lacZ - wt vs TF mutant (indirect evidence; Lyons 2004, PMID 15060275). Condition: Nickel stress. Cells were grown SC-medium with 400 microM Ni2+. Genes positively regulated (1):
IZH2

lacZ - wt vs TF mutant (indirect evidence; Lyons 2004, PMID 15060275). Condition: Zinc stress. Cells were grown SC-medium with 3 mM Zn2+. Genes positively regulated (1):
IZH2

Northern blot - wt vs TF mutant (indirect evidence; Jesch 2006, PMID 16777852). Strain S288c. Condition: Inositol presence. Genes positively regulated (2):
OLE1, FAA4

 (Martin 2007, PMID 16920014). Strain S288c. Genes regulated, sign not stated (1):
OLE1

Microarray analysis - wt vs TF mutant (indirect evidence; Reimand 2010, PMID 20385592). Strain S288c. Condition: YPD medium; mid-log phase. Genes negatively regulated (2):
APE2, YML057C-A

Microarray analysis - wt vs TF mutant (indirect evidence; Reimand 2010, PMID 20385592). Strain S288c. Condition: YPD medium; mid-log phase. Genes positively regulated (1):
YML094C-A

lacZ - wt vs TF mutant (indirect evidence; Rice 2010, PMID 21075079). Strain S288c. Condition: YNB medium; mid-log phase. Genes positively regulated (1):
ERG1

lacZ - wt vs TF mutant (indirect evidence; Promlek 2011, PMID 21775630). Strain S288c. Condition: SD medium; mid-log phase. Genes negatively regulated (1):
IRE1

RT-PCR - wt vs TF mutant (indirect evidence; Takahashi 2017, PMID 27475923). Strain BY4743. Condition: SC medium, 30.C. Genes positively regulated (2):
OLE1, ATF1

RT-PCR - wt vs TF mutant (indirect evidence; Takahashi 2017, PMID 27475923). Strain BY4743. Condition: Linoleic acid. Genes positively regulated (2):
OLE1, ATF1

RT-PCR - wt vs TF overexpression (indirect evidence; Takahashi 2017, PMID 27475923). Strain BY4743. Condition: SC medium, 30.C. Genes positively regulated (2):
OLE1, ATF1

RT-PCR - wt vs TF overexpression (indirect evidence; Takahashi 2017, PMID 27475923). Strain BY4743. Condition: Linoleic acid. Genes positively regulated (1):
OLE1

RT-PCR - wt vs TF mutant (indirect evidence; Fang 2017, PMID 27793829). Strain BY4741. Condition: YPD. Genes positively regulated (1):
OLE1

RT-PCR - wt vs TF mutant (indirect evidence; Romero 2018, PMID 29627385). Strain BY4741. Condition: SC medium supplemented with 100 microM BPS. Genes positively regulated (1):
OLE1

RT-PCR - wt vs TF mutant (indirect evidence; Romero 2018, PMID 29627385). Strain BY4741. Condition: Iron deficiency. Genes positively regulated (1):
OLE1

RT-PCR - wt vs TF mutant (indirect evidence; Romero 2018, PMID 29627385). Strain BY4741. Condition: Cells were grown at 30.C to the exponential phase in SC medium and were then transferred to hypoxia for 5 h. Genes positively regulated (1):
MGA2

RT-PCR - wt vs TF mutant (indirect evidence; Romero 2018, PMID 29627385). Strain BY4741. Condition: Cells were grown at 30.C to the exponential phase in SC medium and were then transferred to 10.C for 1h. Genes positively regulated (1):
MGA2

RT-PCR - wt vs TF mutant (indirect evidence; Romero 2018, PMID 29627385). Strain BY4741. Condition: Cell were grown in SC medium that contained 1mM linoleic acid for 6h. Genes positively regulated (1):
MGA2

RT-PCR - wt vs TF mutant (indirect evidence; Jordá 2020, PMID 32251724). Strain BY4741. Condition: SC-Ura medium with  100 microM BPS for 6 h (Iron Deficiency). Genes positively regulated (5):
FIT1, FTR1, ARN2, FET3, FIT3

RT-PCR - wt vs. TF mutant (indirect evidence; Jordá 2020, PMID 32251724). Strain SPY824. Condition: Cells were cultivated at 30.C for 6 h to exponential phase in SC medium with 100 microM BPS. Genes positively regulated (5):
FIT1, FTR1, ARN2, FET3, FIT3

RT-PCR - wt vs. TF mutant (indirect evidence; Jordá 2020, PMID 32251724). Strain SPY824. Condition: Cells were cultivated overnight at 30.C in SC-ura with 2% raffinose instead of glucose and then transferred to SC-ura with 2% galactose for 6 hours. Genes positively regulated (4):
FTR1, OLE1, FET3, FIT3

RT-PCR - wt vs. TF mutant (indirect evidence; Jordá 2020, PMID 32251724). Strain SPY824. Condition: Cells were cultivated overnight at 30.C in SC-ura with 2% raffinose instead of glucose and then transferred to SC-ura with 2% galactose with 100uM BPS for 6 hours. Genes positively regulated (4):
FTR1, OLE1, FET3, FIT3

RT-PCR - wt vs. TF mutant (indirect evidence; Jordá 2020, PMID 32251724). Strain SPY824. Condition: SC medium 30.C. Genes negatively regulated (3):
FTR1, FET3, FIT3

RT-PCR - wt vs. TF mutant (indirect evidence; Jordá 2020, PMID 32251724). Strain SPY824. Condition: SC medium + 300 microM ferrous ammonium sulfate. Genes positively regulated (3):
FTR1, FET3, FIT3

RT-PCR - wt vs. TF mutant (indirect evidence; Jordá 2020, PMID 32251724). Strain SPY824. Condition: Cells were cultivated at 30 .C for 6 h in SC + 100 microM BPS. Genes negatively regulated (1):
AFT1

RT-PCR - wt vs. TF mutant (indirect evidence; Jordá 2020, PMID 32251724). Strain SPY824. Condition: SC medium 30.C. Genes positively regulated (1):
AFT1

RT-PCR - wt vs. TF mutant (indirect evidence; Jordá 2020, PMID 32251724). Strain SPY824. Condition: Cells were cultivated at 30 .C for 6 h in  SC + 100 microM BPS (-Fe)  with 1 mM linoleic acid. Genes negatively regulated (1):
AFT1

lacZ - wt vs TF mutant (indirect evidence; Jordá 2020, PMID 32251724). Strain SPY824. Condition: SC supplemented with 300 microM ferrous ammonium sulfate (FAS), 30.C. Genes positively regulated (1):
FET3

BETA-galactosidase assay (indirect evidence; Jordá 2020, PMID 32251724). Strain BY4741. Condition: SC-Ura medium with  100 microM BPS for 6 h (Iron Deficiency). Genes positively regulated (1):
FET3

Northern blot - wt vs TF mutant (indirect evidence; Zhang 1999, PMID 9927444). Strain S288c. Condition: Temperature shift. Genes positively regulated (1):
OLE1

Microarray analysis - WT vs TF Deletion (indirect evidence; Kelley 2009, PMID 19503593). Strain BY4741. Condition: Single colony overnight growth in 10 mL of YPD at 30°C resuspended in 100 mL of YPD media at an OD600 of 0.1 and placed in an orbital shaker at 30°C. Transcription factor gene deletion. Genes negatively regulated (3765):
NHP6B, YBR090C, PHO3, PBY1, RXT2, YBR096W, VPS15, MMS4, YBR099C, FES1, EXO84, SIF2, VID24, SND3, IML3, AIM3, CMD1, ALG1, YSA1, CYC8, RAD16, LYS2, YBR116C, TKL2, MUD1,
CBP6, GRS1, MRPL36, TFC1, PTC4, TPS1, VMA2, OPY1, SHE3, CCZ1, AGP2, HSL7, CKS1, MEC1, YBR137W, ATG42, IRA1, BMT2, MAK5, MRPS9, RTC2, ARA1, TBS1, APD1, RIB7,
CNS1, AMN1, IFA38, CDC28, TOS1, EXO5, ARL1, UBS1, TYR1, POP7, PEX32, SSE2, NPL4, SEC66, SMY2, SWD3, ECM31, EHT1, FZO1, SMP1, YPC1, MBA1, NTC20, YBR190W, RIM2,
MED8, AIM4, MSI1, YBR197C, TAF5, KTR4, BEM1, DER1, MCM7, LDH1, KTR3, FTH1, DUR12, ERV15, AME1, NGR1, SDS24, HPC2, YBP1, ATG12, YBR220C, PDB1, PCS60, TDP1, YBR225W,
MCX1, SLX1, ROT2, OM14, SWC5, PBP2, ARC40, VHC1, ABD1, PRP5, AAG1, ERT1, THI2, ALG7, GPX2, ISW1, RRT2, ENP1, ARO4, SPO23, MRPS5, MTC4, RCF3, RIB5, POP4,
YBR259W, RGD1, TAE1, MIC12, SHM1, SDH8, BIT2, HSM3, UBX7, CHK1, PPS1, DPB3, SAF1, MRPL27, YBR284W, APE3, YBR287W, APM3, BSD2, CTP1, VBA2, PCA1, MAL33, MAL31, MAL32,
COS2, GEX1, CHA1, VAC17, PRD1, PBN1, LRE1, APA1, KTA1, POF1, EMC1, MGR1, GLK1, GID7, ATG22, GFD2, GRX1, LSB5, MXR2, RRP7, HIS4, HBN1, AGP1, YCL021W-A, NFS1,
DCC1, BUD3, GBP2, SGF29, ILV6, STP22, PGS1, CDC10, MRPL32, YCP4, CIT2, DFP3, SAT4, RVS161, ADP1, POL4, CTO1, CWH43, YCR018C-A, MAK32, PET18, HTL1, HSP30, YCR023C, SLM5,
PMP1, RHB1, FEN2, RIM1, SYP1, RPS14A, SNT1, RRP43, RBK1, BUD5, TAF2, YCR043C, ARE1, RSC6, CTR86, PWP2, YIH1, BUD31, SED4, CPR4, IMG2, RSA4, SSK22, SOL2, FUB1,
PAT1, SRB8, AHC2, TRX3, ABP1, CDC39, CDC50, EMA35, RDS1, AAD3, COS7, YDL247W-A, THI13, YDL241W, LRG1, ADY3, GUD1, AIM6, PHO13, YPD1, GYP7, MFG1, BRE4, PTP1, HO,
GCS1, SHS1, WHI4, HBT1, FMP45, CDC13, DTD1, TIM22, RRI1, GDH2, SHR3, UGA4, CWC2, YCX1, RTN2, ACK1, MRPL11, MGT1, YDL199C, SEC31, SNF3, NUS1, UFD2, RBS1, PPH22,
VMA1, AIT1, PCL9, DLD2, YDL177C, GID12, AIR2, DLD1, PAR32, UGA3, SFA1, NRP1, FAP7, CDC36, CDC9, DHH1, STE7, DMO2, CLB3, MSH5, RPC53, ATG9, RPN5, LDB17, YDL144C,
CRD1, BPL1, RGT2, ARF2, RDI1, PPH21, SRF1, CDC53, STF1, VCX1, PCL2, CDC48, HNT1, YDL124W, SNA4, UBP1, EXP1, YFH1, CYK3, NUP84, IWR1, ATG20, TRM3, RRP42, TMA17,
KIN28, MSS2, PHO2, NSE4, QRI7, QRI1, POL3, DUN1, SNU23, RPN6, YDL096C, PMT1, PMT5, RAM1, NUR1, ASM4, LUC7, YDL086W, SUB2, THI3, MDH3, VAM6, RXT3, BRE1, AHK1,
YET3, BDF2, CBS1, IDP1, UBC9, TSR1, RAD59, USO1, YDL057W, MBP1, MCH1, PBP4, LHP1, STP4, SIT4, NPC2, MRP10, FAD1, MTF2, PRP11, SIR2, PUS9, GPR1, DBP10, PRP9,
ARP2, MPS1, MRX9, RTK1, DIA3, GPD1, GPM2, RPN4, OSH2, ERP3, CDC7, TSC13, SLX5, GRX6, APC11, RPT2, PTC1, ATP16, MCD1, NHP10, RMD1, NTH1, YRB1, RCR2, RAD57,
MAF1, SOK1, TRP1, SNQ2, PSF1, RAD61, KCS1, DAS2, ATG31, SES1, NSI1, VPS54, REG1, RAD28, MIX14, PST2, MRH1, LYS14, CPP3, ARO3, EHD3, ENA2, ENA1, RSM10, NRG1,
HEM13, RPC11, BAP3, HEM12, DET1, DBF4, CDC34, PST1, EMC10, YOS9, TGL2, UBC5, YDR061W, LCB2, AIM7, RPS13, RRG1, RTR2, OCA6, DOA4, FMP16, PAA1, IPT1, SNF11, TPS2,
PPH3, RAD55, SED1, SHU2, PET100, TFB5, VPS41, STN1, RRP8, TVP23, AFR1, SSS1, VTC5, ILT1, RLI1, UBC13, DNF2, GIS1, GRX3, BMH2, TVP15, ARX1, STE5, SPO71, TMS1,
TMN2, YDR109C, ALT2, MRPL1, TMA64, APC4, TRM1, KIN1, INO2, YDR124W, ECM18, SWF1, ARO1, MTC5, SAC6, FIN1, YDR131C, MRX16, YCF1, RGP1, HPR1, MTQ2, DOP1, PEX7, SAN1,
TAF12, SWI5, EKI1, KGD2, NUM1, CTH1, GIR2, RPA14, SAC3, SSY1, ACL4, NBP2, SEC1, SEC5, TAF10, CDC37, STB3, SEC7, HSP42, SUP35, ARG82, HMO1, RSM24, UBC1, SDH4,
NVJ3, SCC2, CDC1, PLP1, ATC1, UPS3, CCT6, SLY1, RVB1, HST4, MSS116, CAB5, CBS2, RKM2, SPC19, RAV2, COQ4, MSC2, EBS1, UME6, MSS4, CPP2, GCD6, TCP1, UPC2,
AHA1, ADR1, RAD9, MFB1, GTB1, YDR222W, ADK1, SIR4, PCF11, IVY1, COX20, HEM1, LYS4, PRP42, FMN1, MRPL7, SEC26, YDR239C, BUD26, AMD2, PRP28, PEX5, MNN10, TRS23, VHS1,
YDR248C, YDR249C, PAM1, BTT1, CHL4, RMD5, RKM4, HSP78, SWM1, EXG2, YDR262W, DIN7, AKR1, PEX10, HEL2, CIA1, CCC2, GLO2, TLD1, PMP3, MTH1, RNH202, RRP45, MRX10, GCN2,
DPP1, ZIP1, MGP12, INM2, NSE3, RTT103, HRQ1, SRP101, SSD1, HDA2, MHR1, SUR2, ATP5, PRO1, CFT1, GPI11, RSC3, CPR5, HNT2, PFU1, SRB7, SUM1, TFB1, PIB1, IPK1,
OMS1, MCM21, YFT2, SWA2, MRPL35, TIM11, YCG1, YSP2, SKP1, PEX3, UBX5, GPI8, IRC3, RQC1, SWR1, MSN5, MRX8, MRPS28, YDR338C, YDR344C, SVF1, MRP1, PAL1, YPS7, ATP22,
SBE2, YPQ2, TRR1, TRP4, SPC110, GGA1, EAF1, TFC6, ESC2, CDC40, KEI1, YPR1, XRS2, DXO1, CTS2, VPS74, FRQ1, BCS1, ARH1, ATP17, LSM6, RGA2, SDH6, ARO10, YRA1,
COI1, NKP1, EFT2, MUS81, CIN10, RVS167, SAC7, UBA2, IAT4, SPT3, SHE9, RPT3, SXM1, NCB2, UTP5, URH1, RPB7, PDR15, TRS120, SIZ1, DFM1, ERD1, YDR415C, SYF1, RAD30,
ARO80, SIP1, CAD1, SNX41, RPN9, BNA7, TIF35, CYM1, NPL3, YDR433W, GPI17, PPM1, THI74, LRS4, DOT1, APT2, SSN2, YDR444W, ADA2, UTP6, RPS18A, YHP1, PPN1, TSA2, GUK1,
NHX1, TOM1, HEH2, PFA5, STP1, SPP41, RMT2, PKH3, TLG1, SDC1, UGO1, TRS31, PRP3, YDR474C, JIP4, YDR476C, SNF1, SNM1, KRE2, VPS52, VPS72, VPS60, PAC11, SLD5, PKH1,
RSM28, VPS3, PUF6, ITR1, SEC20, LCD1, PLM2, SAM2, LPP1, SPG3, PSP1, GMC1, GIN4, GNP1, SMT3, SDH7, GRX2, YDR514C, SLF1, EMI2, EUG1, FPR2, URC2, AGE1, RBA50,
HLR1, QCR7, APA2, CAB1, HSP31, PAD1, FDC1, IRC4, YDR541C, YRF1-1, YEL077C, YEL075W-A, YEL075C, YEL074W, YEL073C, RMD6, DLD3, HPA3, SIT1, AVT2, PRB1, PCM1, HAT2, POL5, MAK10,
VMA8, RML2, TCA17, FRD1, GLY1, YEL045C, GTA1, GDA1, UTR4, RAD23, HYP2, MCM3, SPF1, ECM10, BUD16, YEL025C, RIP1, YEL023C, TIM9, PXP1, MMS21, PMP2, NPP2, EDC3, VAC8,
UBC8, GLC3, GCN4, MIT1, YEA6, VAB2, YEA4, WBP1, IRC22, MNN1, PMI40, FMP52, YND1, PAC2, TMA20, SEC3, YER010C, PRE1, PRP22, HEM14, BIM1, AFG3, ISC1, GPA2, RPN3,
PRO3, GCD11, GAL83, MIG3, YPT31, ZRG8, YER034W, EDC2, PHM8, HVG1, YER039C-A, GLN3, YEN1, MXR1, SAH1, ERG28, ACA1, SAP1, CAJ1, ISD11, TPA1, JHD1, HOM3, PIC2, FCY2,
HMF1, PCL6, FCY21, GPP2, THO1, VHR2, RRT13, RGI1, ARG56, TDA2, ALD5, YOS1, PTP3, YER076C, MRX1, ICP55, YER079W, AIM9, SER3, ILV1, SBH1, PTC2, TRP2, MET6, IES5,
TSC11, AIM11, PUP3, SHC1, UBC6, AST2, SSA4, RTT105, NUP157, GLE2, FLO8, KAP123, SWI4, TMN3, BOI2, SPR6, SLX8, SHO1, AVT6, GLO3, YCK3, DSE1, RSP5, NSA2, LCP5,
SAK1, COM2, PMD1, GLC7, YER134C, GDI1, RTR1, EMP65, COX15, MAG1, UBP5, SCC4, SPT15, PEA2, SPI1, UBP3, YER152C, OXA1, BEM2, MYG1, COG3, YER158C, SPT2, GCG1, CHD1,
DNF1, BCK2, RPH1, ADK2, RAD3, BRR2, RAD24, GRX4, TMT1, ECM32, PDA1, ISC10, FMP10, FAU1, TOG1, PUG1, YER186C, YER189W, YRF1-2, YFL066C, YFL065C, YFL064C, COS4, SNO3, SNZ3,
THI5, AAD16, AAD6, AGP3, AQY3, ALR2, SWP82, EMP47, RGD2, FMP32, OTU1, LAM5, FET5, ACT1, YPT1, TUB2, RPO41, MOB2, MIL1, RIM15, HAC1, AGX1, CAK1, CAF16, GYP8,
BST1, BUD27, FRS2, LPD1, MDJ1, HSP12, IES1, CDC4, BLM10, SEC4, VTC2, SPB4, DEG1, NIC96, YPI1, RPN11, SAD1, YFH7, FAR7, UBP6, MIC19, CMK1, GSY1, YFR018C, FAB1,
CSS2, ATG18, ROG3, LSB3, HIS2, ULI1, ECO1, MET10, SMC2, PHO4, RSC8, IRC5, OSW7, SAP155, ERJ5, KEG1, DUG1, MRX20, CNN1, BNA6, KGD4, PRE4, RET2, RPN12, HXK1,
IRC7, PAU11, MNT2, ADH4, FZF1, HXK2, RTG2, PDE1, BRR6, RAI1, GUS1, TAD1, ANK1, KAP114, CSE1, EMC4, SAP4, SHE10, VID30, SDT1, NIF3, BOL2, MDM34, CLG1, NCS6,
YPT32, SIP2, SPT16, CHC1, YGL204C, MCM6, EMP24, MDS3, DSD1, GCN1, CDC55, YGL188C, COX4, YGL185C, STR3, GTS1, TOS3, MPT5, XRN1, NUP49, ROK1, SUA5, PMR1, CUP2, YRB30,
RAD54, SUT1, YIP5, AIM14, YGL159W, ARI1, AMS1, CDC43, PEX14, INO80, RRT6, TIP20, ROG1, MRF1, HUL5, YGL140C, FLC3, SEC27, MRM2, PCL10, ITC1, SNT2, RSM23, SOH1, SCS3,
MET13, MON1, NAB2, GPG1, PRP43, COQ8, ARO5, CDC20, YGL114W, TAF6, NSA1, CUE3, RMD9, MLC1, YGK1, SEH1, LSG1, USE1, SRM1, TOS8, VPS45, PAN2, SPC105, NUP145, NBP35,
LIF1, MMS2, MAD1, GUP1, MIY3, MPC1, KXD1, DBP3, RPL7A, MPS2, HSF1, YGL072C, AFT1, RPB9, MNP1, NPY1, SGF73, ALG2, PUS2, PYC1, DUO1, YBP2, PKP2, RAD6, GEP7,
SDS23, OLE1, ERV14, PRM8, MST27, TYW3, TIF4632, RPT6, ALG13, RIM8, RNA15, DST1, HEM2, OCH1, PNC1, SCW11, CWH41, TRP5, PIB2, GET1, CKB1, JAC1, ATE1, KAP122, PUF4,
SCL1, MPO1, LEU1, PMC1, COG7, RPN14, CDH1, ERP6, ERG26, SWC4, CUL3, PEX31, TFG2, PRP18, ECT1, STF2, NMA2, YGR011W, MCY1, SNU71, MSB2, EAT1, YGR016W, UGA1, YGR026W,
MSP1, ERV1, POP6, IMO32, GSC2, TIM21, CAX4, ACB1, YGR039W, KSS1, BUD9, NQM1, RME1, TAM41, TFC4, SCM4, FMP48, YGR054W, MUP1, RSC1, LST7, PEF1, ERG25, ADE6, COX18,
SPT4, VHT1, YGR067C, ART5, ROM1, ENV11, YGR073C, PRP38, MRPL25, PEX8, TWF1, TOM20, MRP13, PIL1, CTT1, NNF2, UTP22, PRP31, DBF2, DRN1, VAS1, RRP46, ASK10, ESP1, TEL2,
MDR1, GTF1, VMA21, VOA1, CLB1, CLD1, DAM1, SPT6, YGR117C, COG2, MEP1, YGR122W, YGR122C-A, VSB1, YGR127W, YGR130C, PHB1, PEX4, CAF130, PRE9, LSB1, YGR137W, TPO2, CBF2, VPS62,
BTN2, SKN1, THI4, ECL1, NAT2, GPC1, CCM1, RSR1, GTO1, CHO2, MTR3, RTS3, GTR2, CLC1, PEX35, PUS6, MSM1, RBG2, CBP4, ERG1, ATF2, RNR4, TIM13, QCR9, UBR1,
TFG1, HGH1, CRH1, HIP1, XKS1, SKI6, SNG1, YPP1, PMT6, YGR201C, YCH1, CIR1, YGR210C, ZPR1, SLI1, RTA1, RSM27, CRM1, MRPL9, PET54, HSV2, PHB2, NAS6, PHO81, MIC26,
YGR237C, PFK1, LSC2, BRF1, SOL4, RIE1, NOP19, GCN5, PUP2, COQ6, GND2, MTM1, RAD2, APL6, BUD32, SAY1, YGR266W, FOL2, HUA1, YTA7, SLH1, CAB4, SCW4, YOR1, BGL2,
ERV29, IMA1, MAL13, PAU12, COS6, YRF1-3, YHL050C, YHL049C, COS8, ARN2, DFP4, YHL042W, ARN1, CBP2, MUP3, VMR1, SBP1, RPL8A, GUT1, ECM29, OCA5, RIM101, YHL026C, NPR3, AIM17,
YHL017W, DUR3, YLF2, PRS3, YAP3, STE20, LAG1, RPL14B, QCR10, LEU5, TCD1, STP2, ERG11, SOD2, TDA3, VPS29, YSC84, YSC83, ARG4, MYO1, MAS2, RPN1, DAP2, YHI9, SLT2,
RRM3, ERC1, YHR033W, BRL1, PUT2, RRF1, MSC7, NCP1, DOG2, DOG1, DDE1, INM1, COX6, CIC1, YHR054C, RSC30, CPR2, MED6, RPP1, PAN5, SSZ1, RRP3, HTD2, DYS1, RRP4,
ERG7, OSH3, QNS1, PPE1, PTC7, NMD2, YHR078W, IRE1, LAM4, KSP1, SAM35, STE12, IPI1, NAM8, RTC3, YNG2, MSR1, HXT4, HXT1, HXT5, PAL2, SFB3, GEP4, BIG1, KIC1,
SBE22, GRE3, YPT35, TRR2, CDC12, ERP5, YHR112C, APE4, BZZ1, DMA1, TOM71, ORC6, SET1, MSH1, CIA2, EPT1, YHS7, FUR1, ARP1, YHR130C, ECM14, IGO2, NSG1, YHR138C, SPS100,
YHR140W, CHS7, RPC10, DCD1, MRPL6, IMP3, PEX28, MTC6, SPO12, RTT107, LAM1, YAP1801, MPC2, SOL3, DNA2, CDC23, THP2, MTG2, ATG7, SPC97, CTR2, FMO1, STB5, OYE2, GND1,
SSP1, KOG1, GPI16, MDM31, NVJ1, UTP9, AIM46, PPX1, SMN1, RPS4B, SCH9, SET5, CRG1, FLO5, YHR212C, YHR218W, YIL177C, VTH1, YIL168W, SDL1, NIT1, SUC2, COA1, UBP7, GUT2,
RRD1, VPR1, ESL1, SLN1, ATG32, PAN6, NDC80, SSL2, CCT2, AXL2, REV7, TPM2, TMA108, OM45, FLX1, FKH1, TAO3, MET18, STH1, KGD1, AYR1, SIM1, POG1, QDR1, RHO3,
PRM5, HIS5, NUP159, SDP1, HOS4, COX5B, HPM1, SEC24, YIL108W, PFK26, MOB1, SLM1, SHQ1, DPH1, XBP1, SGA1, FYV10, BMT5, LYS12, RSM25, YIL092W, UTP25, ICE2, YIL089W, AIM19,
KTR7, SDS3, CAB2, RCI37, SER33, MAM33, SEC6, YIL067C, FIS1, EFM4, YRB2, ARC15, SNP1, YIL059C, VHR1, YIL055C, GPP1, MMF1, PCL7, NEO1, SYG1, AGE2, CBR1, GVP36, APQ12,
TED1, NOT3, CST6, CKA1, CAP2, BCY1, ULP2, SSM4, EMA17, EMC5, IRR1, RPB3, HIS6, VID28, SNL1, YIL014C-A, MNT3, DOT5, FAA3, NAS2, EPS1, BET1, CFD1, INP51, YIL001W,
SGN1, MPH1, DJP1, PAN1, EGH1, PRI1, MSL1, STS1, SQT1, VLD1, RPR2, YIR016W, MET28, YAP5, FLO11, YIR020C, MRS1, YVH1, DCG1, DAL7, DAL3, LYS1, NRE1, IRC24, HYR1,
GTT1, YIR043C, YIR044C, VTH2, REE1, YJL215C, YJL213W, OPT1, PEX2, CBP1, NUC1, LAA1, YJL206C, RCY1, PRP21, MBB1, UBP12, CDC6, YJL193W, SOP4, SWE1, MNN5, ATG36, MNN11, ATP12,
ATG27, RPL17B, SWI3, KRE9, RFA3, CPS1, TOH1, QCR8, HAL5, TPK1, YJL163C, JJJ2, FMP33, PIR5, HSP150, CIS3, SSY5, FBP26, VPS35, INO1, DAS1, RPA34, SMT1, IDS2, ROQ1,
TIM17, IRC9, YAK1, YUR1, GLG2, LCB3, MRS3, YJL132W, URA2, TRK1, PBS2, SPT10, NIT2, GCD14, LSM1, MTC1, YJL119C, PHO86, NCA3, ASF1, MDV1, GZF3, UTP10, PRM10, YJL107C,
IME2, GSM1, GSH1, CHS6, BCK1, RNR2, RRN7, APS3, PET130, BBC1, MPS3, YJL017W, TPH3, CCT3, VTC4, NOP9, CCT8, CTK2, CYR1, SYS1, COX16, PRE3, AVT1, MPP10, MRX12,
SAG1, APL1, POL31, MHO1, CAL4, PEX39, GPI14, TMA22, YJR015W, ESS1, TES1, YJR020W, MDE1, BNA1, GEA1, CPR7, RAV1, PET191, RAD26, HUL4, MLO127, GEF1, URB2, NUP85, VPS55,
SSC1, TAH11, UTR1, OSM1, RAD7, KCH1, HIT1, YJR056C, CDC8, PTK2, CBF1, NTA1, CCT5, ARP3, TOR1, YAE1, RFC2, HAM1, LIA1, OPI3, MOG1, HOC1, CDC11, MIR1, BNA2,
AIM24, EAF6, YJR084W, TMH11, EMC2, BIR1, JSN1, BUD4, FIP1, YJR096W, JJJ3, AIM25, RSM26, VPS25, URA8, ECM27, LIH1, CPA2, STE24, ILM1, JHD2, ATP2, YJR124C, VPS70, RSF2,
STR2, MNS1, NMD5, XPT1, MCM22, MET5, IML1, HOM6, HIR3, YJR142W, MGM101, RPS4A, YJR149W, DAN4, DAL5, YJR154W, AAD10, THI11, MPH3, COS5, COS9, SRY1, URA1, YRA2, DOA1,
SAC1, TRP3, UBA1, STE6, CBT1, ADD66, LOS1, MNN4, PEX1, MIA40, SDS22, ACP1, CNB1, HYM1, PXA2, MTR2, FAS1, COY1, STE3, SNU114, NNK1, MRPL38, KKQ8, MRP49, YKL165C-A,
MCD4, PIR3, YKL162C-A, KDX1, ELF1, RCN1, APE2, RSM22, NNR2, MCR1, DBR1, SDH1, RPT1, MRP8, SDH3, TGL1, CTK1, MRPL31, CMC1, OCT1, RCI50, SHE2, MYO3, PGM1, YPK1,
RRN3, SSH4, DGR2, VPH2, SBA1, APN1, RAD27, ABF1, KTI12, HAP4, SEG2, GFA1, APE1, MTC2, YJU3, MBR1, BUD2, YKL091C, CUE2, MIF2, MDH1, YKL076C, AAN1, MUD2, LHS1,
STB6, NUP100, YNK1, YET1, YKL063C, MSN4, BLI1, NUP120, TMA19, DEF1, MDM35, ASK1, SFK1, LPX2, CSE4, ELM1, DCW1, PRI2, VPS24, NFU1, PTM1, UGP1, YKL033W-A, TTI1, TFA1,
TCD2, GPX1, PAN3, URA6, SKA1, CDC16, MAK11, SPT23, HCS1, ATP7, PUT3, ARC19, CCE1, CAP1, BYE1, MRP17, DID4, MET14, PAP1, ECM9, FOX2, FPT1, PRY2, YPT52, MIC60,
HEL1, YKR018C, IRS4, VPS51, ALY1, NTR2, RQT4, DBP7, BCH2, SPO14, DID2, CAF4, SPC34, KAE1, SHB17, UIP5, PLN1, NAP1, TRK2, MRS4, DYN1, RHO4, UTP30, KTR2, TFA2,
LAS1, OAF3, PAM17, GPT2, BET3, YKR070W, DRE2, SIS2, AIM29, ECM4, VPS501, TRZ1, RPF2, DAD2, HBS1, OMA1, TGL4, PXL1, SRL3, PCK1, SKG1, SIR1, GEX2, YLL067C, YLL066C,
MHT1, GTT2, HSU1, YLL056C, YCT1, YLL054C, YLL053C, AQY2, FRE6, COF1, LDB18, YBT1, RPL8B, SDH2, VPS13, UBI4, PRP19, RIX7, IRC19, YLL032C, FRA1, ISA1, HSP104, POM33, YLL020C,
COX19, BPT1, YEH1, PSR1, MMM1, ORC3, SFI1, RTT109, DNM1, YLR001C, SSL1, SSK1, NSE1, PAM18, RLP24, LOT6, PPR1, BRE2, PML1, YEH2, IRC25, IZH3, UBR2, SED5, ADE16,
RAD5, RSC58, SMF3, YLR036C, PAU23, COX12, RIC1, STU2, YLR046C, FRE8, MLO50, EMA19, OSW2, SPT8, ERG3, MNL2, SHM2, REX2, FRS1, BMT6, PER33, SND2, MEF1, XYL2, RGR1,
LAM6, FMP25, BOS1, SIC1, EMP46, SRL2, RAX2, SMC4, CSF1, GAA1, XDJ1, SUL2, NYV1, IOC2, KIN2, HRT3, CHA4, ICT1, ERG27, APC9, LCL2, SEN2, REA1, REX3, YLR108C,
YLR112W, HOG1, AVL9, CFT2, CLF1, TML25, SRN2, YPS1, YPS3, YLR123C, YLR126C, APC2, DCN1, DIP2, ZRT2, CKI1, SLX4, TIS11, RKM5, NHA1, SLS1, PUT1, DPH6, ACF2, SPE4,
PEP3, GID11, STM1, PCD1, YLR152C, ACS2, MAS1, SHH4, PUS5, UPS2, APS1, DPH5, TAG1, IDP2, RFX1, YLR177W, TFS1, YLR179C, VTA1, SWI6, SKG3, MDL1, ATG26, MMR1, PEX13,
HCR1, UPS1, NCW2, NMT1, PWP1, NOP56, PBA1, COQ9, YLR202C, MSS51, QRI5, HMX1, ENT2, HRD3, SEC13, PNP1, CLB4, TUB4, CPR6, MSC3, CCC1, RSA3, IFH1, UCC1, YLR225C,
BUR2, CDC42, BNA5, TOP3, VPS34, CSC1, ARV1, GPN3, CDD1, IRC20, SSP120, SYM1, YLR252W, CQD2, HAP1, YLR257W, GSY2, HSP60, LCB5, VPS63, YPT6, NEJ1, PDR8, DCS1, YCS4,
MCM5, SMD2, YSH1, PUT7, ECI1, NNT1, YLR287C, MEC3, COQ11, GCD7, SEC72, YLR297W, ECM38, EXG1, HRI1, ACO1, STT4, UBC12, IMH1, CDC25, ATG39, MRPL15, SPH1, CDC3, NKP2,
